MNXR122300: acyl-[acyl-carrier-protein] 4-desaturase

Reaction: O-[S-(4Z)-hexadecenoylpantetheine-4'-phosphoryl]serine residue + 2 an oxidized ferredoxin [iron-sulfur] cluster + 2 H2O = 2 a reduced ferredoxin [iron-sulfur] cluster + 2 H(+) + O-(S-hexadecanoylpantetheine-4'-phosphoryl)-L-serine residue + O2
Mass and charge balanced.
Compounds:
- O-[S-(4Z)-hexadecenoylpantetheine-4'-phosphoryl]serine residue (MNXM11329; chebi:85919), C30H53N3O9PS*2, charge -1, SMILES [*]N[C@@H](COP(=O)([O-])OCC(C)(C)[C@@H](O)C(=O)NCCC(=O)NCCSC(=O)CC/C=C\CCCCCCCCCCC)C([*])=O
- an oxidized ferredoxin [iron-sulfur] cluster (MNXM178; metacycM:Oxidized-ferredoxins), Fe2S2*8, charge 2, SMILES [*][*][Fe+3]1([*][*])[S-2][Fe+3]([*][*])([*][*])[S-2]1
- H2O (WATER; mnx:WATER), H2O, charge 0, SMILES [H]O[H]
- a reduced ferredoxin [iron-sulfur] cluster (MNXM169; metacycM:Reduced-ferredoxins), Fe2S2*8, charge 1, SMILES [*][*][Fe+2]1([*][*])[S-2][Fe+3]([*][*])([*][*])[S-2]1
- H(+) (MNXM1; mnx:PROTON), H, charge 1, SMILES [H+]
- O-(S-hexadecanoylpantetheine-4'-phosphoryl)-L-serine residue (MNXM728537; chebi:78483), C30H55N3O9PS*2, charge -1, SMILES [*]N[C@@H](COP(=O)([O-])OCC(C)(C)[C@@H](O)C(=O)NCCC(=O)NCCSC(=O)CCCCCCCCCCCCCCC)C([*])=O
- O2 (MNXM735438; chebi:15379), O2, charge 0, SMILES O=O
EC numbers: 1.14.19.11 (acyl-[acyl-carrier-protein] 4-desaturase)

The same reaction in each source database:
- MetaCyc RXN-8390: a palmitoyl-[acp] + 2 a reduced ferredoxin [iron-sulfur] cluster + dioxygen + 2 H+ => a (4Z)-hexadec-4-enoyl-[acp] + 2 an oxidized ferredoxin [iron-sulfur] cluster + 2 H2O
